Purine catabolism in Homo sapiens
Subsystem of Recon 2, a genome-scale metabolic model of Homo sapiens, version 2.04. It holds 38 reactions and 32 genes.

reaction | equation | compartment | EC | gene rule | PMID
3'-nucleotidase (AMP), lysosome | 3'-AMP(2-) + H2O => Adenosine + phosphate | lysosome | 3.1.3.2 | (ACP2) or (ACP3) or (ACP6) or (ACP5) | -
Adenosine deaminase | H2O + H+ + Adenosine => Ammonium + Inosine | cytosol | 3.5.4.4 | ADA | 12381379, 15016824
purine-nucleoside phosphorylase (Inosine) | phosphate + Inosine <=> Hypoxanthine + alpha-D-Ribose 1-phosphate | cytosol | 3.4.2.1 | PNP | 14706628, 6087295, 9305963
purine-nucleoside phosphorylase (Deoxyinosine) | phosphate + Deoxyinosine <=> 2-Deoxy-D-ribose 1-phosphate + Hypoxanthine | cytosol | 3.4.2.1 | PNP | 14706628, 6087295, 9305963
purine-nucleoside phosphorylase (Deoxyadenosine) | phosphate + 2-deoxyadenosine <=> 2-Deoxy-D-ribose 1-phosphate + Adenine | cytosol | 3.4.2.1 | PNP | 6087295, 9305963
purine-nucleoside phosphorylase (Deoxyguanosine) | phosphate + Deoxyguanosine <=> 2-Deoxy-D-ribose 1-phosphate + Guanine | cytosol | 3.4.2.1 | PNP | 6087295, 9305963
guanine deaminase | H2O + H+ + Guanine => Ammonium + Xanthine | cytosol | 3.5.4.3 | GDA | 10075721
xanthine:NAD+ oxidoreductase Purine metabolism EC:1.17.1.4 | H2O + NAD+ + Xanthine => H+ + NADH + Urate | cytosol | 1.17.1.4 | XDH | 11246119, 12632927
RE2591 | H+ + Urate => H2O + urate radical | cytosol | - | - | 8325534 Closed in the default model.
RE2605 | L-ascorbate + urate radical => Urate + monodehydroascorbate(1-) | cytosol | - | - | 8325534 Closed in the default model.
RE2888 | Hydrogen peroxide + Urate <=> Urea + alloxan | cytosol | 1.11.1.7 | (TPO) or (PRDX6) | 10600166
Xanthine:oxygen oxidoreductase Purine metabolism EC:1.17.3.2 | H2O + O2 + Xanthine => Hydrogen peroxide + Urate | cytosol | 1.17.3.2 | XDH | 16087479, 1643670, 16756494, 18600557, 8343533
purine-nucleoside phosphorylase (Guanosine) | phosphate + Guanosine <=> Guanine + alpha-D-Ribose 1-phosphate | cytosol | 3.4.2.1 | PNP | 6087295, 9305963
Facilitated diffusion | Adenosine [cytosol] + Inosine [extracellular space] <=> Inosine [cytosol] + Adenosine [extracellular space] | several | - | - | 1550832, 8438778
Adenosine deaminase, extracellular | H+ + H2O + Adenosine => Inosine + Ammonium | extracellular space | 3.5.4.4 | ADA | 12381379, 15016824
5'-nucleotidase (IMP) | H2O + IMP => phosphate + Inosine | cytosol | 3.1.3.5 | (NT5C2) or (NT5C1B) or (NT5C1B) or (NT5C1A) or (NT5C3A) or (NT5E) | 11133996
5'-nucleotidase (dAMP), lysosome | H2O + dAMP(2-) => phosphate + 2-deoxyadenosine | lysosome | 3.1.3.5 | (ACP2) or (ACP3) or (ACP6) or (ACP5) | -
5'-nucleotidase (AMP), lysosome | H2O + AMP => Adenosine + phosphate | lysosome | 3.1.3.5 | (ACP2) or (ACP3) or (ACP6) or (ACP5) | -
5'-nucleotidase (dGMP), lysosomal | H2O + dGMP => phosphate + Deoxyguanosine | lysosome | 3.1.3.5 | (ACP2) or (ACP3) or (ACP6) or (ACP5) | -
5'-nucleotidase (GMP), lysosome | H2O + GMP => phosphate + Guanosine | lysosome | 3.1.3.5 | (ACP2) or (ACP3) or (ACP6) or (ACP5) | -
xanthine oxidase | O2 + H2O + Hypoxanthine => Hydrogen peroxide + Xanthine | peroxisome | 1.1.1.204 | XDH | 18538891, 18538892
xanthine dehydrogenase, peroxisomal | NAD+ + H2O + Xanthine => H+ + NADH + Urate | peroxisome | 1.1.1.204 | XDH | 12637268, 8670112
xanthine  oxidase,peroxisomal | O2 + H2O + Xanthine => Hydrogen peroxide + Urate | peroxisome | 1.1.1.204 | XDH | 12637268, 8670112
Pyrophosphate phosphohydrolase EC:3.6.1.1 | H2O + Diphosphate => H+ + 2 phosphate | peroxisome | 3.6.1.1 | LHPP or PPA2 or PPA1 | 10542310, 16300924
ATP pyrophosphohydrolase Purine metabolism EC:3.6.1.5 | H2O + ADP => H+ + phosphate + AMP | cytosol | 3.6.1.5 | ENTPD1 or ENTPD3 or ENTPD8 | 11278936
Adenosine 5-monophosphate phosphohydrolase Purine metabolism EC:3.1.3.5 | H2O + AMP => phosphate + Adenosine | mitochondrion | 3.1.3.5 | NT5C2 or NT5C1A or NT5C3A or NT5C or NT5E or NT5C1B or NT5M or NT5C1B-RDH14 | 1550832
AMP:pyrophosphate phosphoribosyltransferase Purine metabolism EC:2.4.2.7 | AMP + Diphosphate <=> Adenine + 5-Phospho-alpha-D-ribose 1-diphosphate | extracellular space | 2.4.2.7 | HPRT1 and APRT | 6778226, 692402
Guanosine 5-triphosphate pyrophosphohydrolase Purine metabolism EC:3.6.1.19 | H2O + GTP => H+ + Diphosphate + GMP | cytosol | 3.6.1.19 | ITPA | 11278832, 4310599
NADH:guanosine-5-phosphate oxidoreductase(deaminating) Purine metabolism EC:1.7.1.7 | Ammonium + NADP+ + IMP <=> 2 H+ + NADPH + GMP | cytosol | 1.7.1.7 | GMPR2 or GMPR | 12009299, 12669231
ITP diphosphohydrolase Purine metabolism EC:3.6.1.5 | H2O + ITP(3-) <=> H+ + phosphate + IDP(3-) | extracellular space | 3.6.1.5 | ENTPD1 or ENTPD3 or ENTPD8 | 15652174, 16752921, 17095758
Mitochondrial Carrier (MC) TCDB:2.A.29.20.1 | ATP [cytosol] + AMP [peroxisome] <=> AMP [cytosol] + ATP [peroxisome] | several | - | SLC25A17 | 14598172, 18406340, 9759482
Facilitated diffusion | ATP [cytosol] + phosphate [mitochondrion] => phosphate [cytosol] + ATP [mitochondrion] | several | - | - | 8132483
Postulated transport reaction | ATP [cytosol] + ADP [lysosome] => ADP [cytosol] + ATP [lysosome] | several | - | - | 1459, 14598172, 18406340, 8132483
Utilized transport | ADP [cytosol] + ATP [peroxisome] <=> ATP [cytosol] + ADP [peroxisome] | several | 2.7.4.6 | - | 1459, 14598172, 18406340, 8132483
RE2888 | Hydrogen peroxide + Urate <=> Urea + alloxan | extracellular space | 1.11.1.7 | LPO | 10600166
RE2888 | Hydrogen peroxide + Urate <=> Urea + alloxan | nucleus | 1.11.1.7 | MPO | 10600166
RE3352 | H2O + 5-Hydroxyisourate <=> CO2 + Allantoin | cytosol | - | - | 11342423, 8248161
RE2813 | H2O + Allantoin <=> H+ + allantoate | cytosol | 3.5.2.5 | - | 11342423, 8248161